Disease: Hyaline fibromatosis syndrome
KEGG disease H00614
Category: Musculoskeletal disease

Hyaline fibromatosis syndrome are autosomal recessive disease. Abnormal accumulation of an unidentified hyaline material in body tissues can lead to joint contractures, osteopenia, thickened skin with hyperpigmentation, gingival hypertrophy, and diarrhea.

Genes
- CMG2 (ANTXR cell adhesion molecule 2)

Classification
- Human diseases in ICD-11 classification > 15 Diseases of the musculoskeletal system or connective tissue > Osteopathies or chondropathies > FB86  Disorders associated with bone growth

Cross-references
- ICD-11: FB86.2
- MeSH: D057770
- OMIM: 228600

References
- Lindvall LE et al. Infantile systemic hyalinosis: Case report and review of the literature. J Am Acad Dermatol 58:303-7 (2008) doi:10.1016/j.jaad.2007.06.008
- Shieh JTC et al. Hyalinosis, Inherited Systemic GeneReviews (1993)
- Tzellos TG et al. Differential expression of matrix metalloproteinases and proteoglycans in Juvenile Hyaline Fibromatosis. J Dermatol Sci 61:94-100 (2011) doi:10.1016/j.jdermsci.2010.12.002
